A biochemical reaction

## Equation
4-Vinylguaiacol + Oxygen <=> 4-Hydroxy-3-methoxy-benzaldehyde + Formaldehyde

## Compounds
Oxygen (C00007, O2)
Formaldehyde (C00067, CH2O)
4-Hydroxy-3-methoxy-benzaldehyde (C00755, C8H8O3)
4-Vinylguaiacol (C17883, C9H10O2)

This reaction is 4-vinylguaiacol:oxygen oxidoreductase.
KEGG reaction R13379

## Enzymes
4-vinylguaiacol dioxygenase (EC 1.13.11.94)
